Putrescine-binding periplasmic protein (potF, PA1410)

Organism: Pseudomonas aeruginosa PAO1
Location: Periplasm
General function: Involved in transporter activity
Specific function: Required for the activity of the bacterial periplasmic transport system of putrescine. Polyamine binding protein

Metabolites:
Adenosine triphosphate; ADP; Hydrogen ion; Phosphate; Putrescine; Water

Gene Ontology:
Component: cell part; outer membrane-bounded periplasmic space; periplasmic space
Function: transporter activity
Process: establishment of localization; transport